SHOC1 (Homo sapiens): relations recorded in Comparative Toxicogenomics Database
Gene-to-gene relations here were derived automatically, often by joining two papers through a shared chemical. They need not mean that one gene acts on the other.

SHOC1 has its expression controlled by ESR2.
SHOC1 is affected by 17beta-estradiol [PMID 20404318]; Copper [PMID 20971185]; benzo[a]pyrene [PMID 32234424]; cadmium atom [PMID 35301059]; fonofos [PMID 22847954]; hydralazine [PMID 17183730]; parathion [PMID 22847954]; terbufos [PMID 22847954]; valproic acid [PMID 17183730].